Alpha Linolenic Acid and Linoleic Acid Metabolism
Source: PathBank, through Pathway Commons. Organism: Homo sapiens.
Genes (5): ELOVL4, ELOVL5, FADS1, FADS2, PLA2G4B
Small molecules (16): (6Z,9Z,12Z,15Z,18Z)-tetracosapentaenoic acid; (6Z,9Z,12Z,15Z,18Z,21Z)-tetracosahexaenoic acid; (7Z,10Z,13Z,16Z,19Z)-docosapentaenoic acid; (9Z,12Z,15Z,18Z)-tetracosatetraenoic acid; (9Z,12Z,15Z,18Z,21Z)-tetracosapentaenoic acid; Lecithin; PC(18:3(9Z,12Z,15Z)/18:2(9Z,12Z)); all-cis-5,8,11,14,17-icosapentaenoic acid; all-cis-8,11,14,17-icosatetraenoic acid; all-cis-docosa-7,10,13,16-tetraenoic acid; all-cis-icosa-8,11,14-trienoic acid; all-cis-octadeca-6,9,12,15-tetraenoic acid; alpha-linolenic acid; arachidonic acid; gamma-linolenic acid; linoleic acid
The pairs below are inferred automatically from reactions and complexes. Any citations are for those, not for the pair itself.

Network:
ELOVL4 catalyses a step that precedes the step catalysed by FADS2.
ELOVL5 catalyses a step that precedes the step catalysed by ELOVL4; FADS1 [PMID 8096621, 8609415, 9732298, 10601301, 10769175, 10899997 and 5 more].
FADS1 catalyses a step that precedes the step catalysed by ELOVL5 [PMID 8096621, 8832760, 10601301, 10769175, 10970790, 12323085 and 5 more].
FADS2 catalyses a step that precedes the step catalysed by ELOVL5 [PMID 1346092, 8386433, 8609415, 9732298, 9867867, 10899997 and 8 more].
Each of Lecithin, PC(18:3(9Z,12Z,15Z)/18:2(9Z,12Z)) is consumed under control of PLA2G4B.
Each of arachidonic acid, all-cis-5,8,11,14,17-icosapentaenoic acid, gamma-linolenic acid, all-cis-octadeca-6,9,12,15-tetraenoic acid is consumed under control of ELOVL5.
Each of linoleic acid, alpha-linolenic acid, (9Z,12Z,15Z,18Z,21Z)-tetracosapentaenoic acid, (9Z,12Z,15Z,18Z)-tetracosatetraenoic acid is consumed under control of FADS2.
Each of all-cis-icosa-8,11,14-trienoic acid, all-cis-8,11,14,17-icosatetraenoic acid is consumed under control of FADS1.
Each of all-cis-docosa-7,10,13,16-tetraenoic acid, (7Z,10Z,13Z,16Z,19Z)-docosapentaenoic acid is consumed under control of ELOVL4.
Each of Lecithin, PC(18:3(9Z,12Z,15Z)/18:2(9Z,12Z)) is used to produce alpha-linolenic acid, linoleic acid.
arachidonic acid is used to produce all-cis-docosa-7,10,13,16-tetraenoic acid.
linoleic acid is used to produce gamma-linolenic acid.
alpha-linolenic acid is used to produce all-cis-octadeca-6,9,12,15-tetraenoic acid.
all-cis-5,8,11,14,17-icosapentaenoic acid is used to produce (7Z,10Z,13Z,16Z,19Z)-docosapentaenoic acid.
gamma-linolenic acid is used to produce all-cis-icosa-8,11,14-trienoic acid.
all-cis-octadeca-6,9,12,15-tetraenoic acid is used to produce all-cis-8,11,14,17-icosatetraenoic acid.
all-cis-icosa-8,11,14-trienoic acid is used to produce arachidonic acid.
all-cis-docosa-7,10,13,16-tetraenoic acid is used to produce (9Z,12Z,15Z,18Z)-tetracosatetraenoic acid.
(7Z,10Z,13Z,16Z,19Z)-docosapentaenoic acid is used to produce (9Z,12Z,15Z,18Z,21Z)-tetracosapentaenoic acid.
all-cis-8,11,14,17-icosatetraenoic acid is used to produce all-cis-5,8,11,14,17-icosapentaenoic acid.
(9Z,12Z,15Z,18Z,21Z)-tetracosapentaenoic acid is used to produce (6Z,9Z,12Z,15Z,18Z,21Z)-tetracosahexaenoic acid.
(9Z,12Z,15Z,18Z)-tetracosatetraenoic acid is used to produce (6Z,9Z,12Z,15Z,18Z)-tetracosapentaenoic acid.
ELOVL4 controls production of (9Z,12Z,15Z,18Z)-tetracosatetraenoic acid, (9Z,12Z,15Z,18Z,21Z)-tetracosapentaenoic acid.
ELOVL5 controls production of (7Z,10Z,13Z,16Z,19Z)-docosapentaenoic acid, all-cis-8,11,14,17-icosatetraenoic acid, all-cis-docosa-7,10,13,16-tetraenoic acid, all-cis-icosa-8,11,14-trienoic acid.
FADS1 controls production of all-cis-5,8,11,14,17-icosapentaenoic acid, arachidonic acid.
FADS2 controls production of (6Z,9Z,12Z,15Z,18Z)-tetracosapentaenoic acid, (6Z,9Z,12Z,15Z,18Z,21Z)-tetracosahexaenoic acid, all-cis-octadeca-6,9,12,15-tetraenoic acid, gamma-linolenic acid.
PLA2G4B controls production of alpha-linolenic acid, linoleic acid.